Organism: Mus musculus

Ligands in cell-cell communication lists:
1. Lgals3 (Galectin-3): listed by NicheNet v1; predicted

Receptor: Colec12
Protein name: Collectin-12